MNXR121253: reaction in the MetaNetX namespace

Reaction: GTP (MNXM1103553) + H(+) (MNXM1) + an [RNA]-3'-ribonucleoside-3'-phosphate (MNXM728800) = diphosphate (MNXM11) + an [RNA]-3'-ribonucleoside-3'-(5'-diphosphoguanosine) (MNXM162926)
Mass and charge balanced.
Compounds:
- GTP (MNXM1103553; chebi:37565), C10H12N5O14P3, charge -4, SMILES NC1=NC2=C(N=CN2[C@@H]2O[C@H](COP(=O)([O-])OP(=O)([O-])OP(=O)([O-])[O-])[C@@H](O)[C@H]2O)C(=O)N1
- H(+) (MNXM1; mnx:PROTON), H, charge 1, SMILES [H+]
- an [RNA]-3'-ribonucleoside-3'-phosphate (MNXM728800; metacycM:3-Prime-Phosphate-Terminated-RNAs), C5H7O10P2*2, charge -3, SMILES [*]OP(=O)([O-])OC[C@H]1O[C@@H]([*])[C@H](O)[C@@H]1OP(=O)([O-])[O-]
- diphosphate (MNXM11; chebi:33019), HO7P2, charge -3, SMILES [H]OP(=O)([O-])OP(=O)([O-])[O-]
- an [RNA]-3'-ribonucleoside-3'-(5'-diphosphoguanosine) (MNXM162926; metacycM:RNA-with-3-prime-pp-5-prime-G-cap), C15H19N5O17P3*2, charge -3, SMILES [*]OP(=O)([O-])OC[C@H]1O[C@@H]([*])[C@H](O)[C@@H]1OP(=O)([O-])OP(=O)([O-])OC[C@H]1O[C@@H](N2C=NC3=C2N=C(N)NC3=O)[C@H](O)[C@@H]1O

The same reaction in each source database:
- MetaCyc RXN-17909: an [RNA]-3'-ribonucleoside-3'-phosphate + GTP + H+ = an [RNA]-3'-ribonucleoside-3'-(5'-diphosphoguanosine) + diphosphate
